sulfur oxidation II (Fe+3-dependent) (MetaCyc pathway)

2 reactions in ModelSEED biochemistry, ordered through shared intermediates.

1. 3 H2O + 4 Fe+3 + S-Sulfanylglutathione => GSH + 5 H+ + Sulfite + 4 Fe+2
  SULFFEOXIDO-RXN.c, rxn27261
2. H2O + Sulfite + 2 Fe+3 => Sulfate + 3 H+ + 2 Fe+2
  FESO3OXI-RXN.c, rxn19702

Classes: Sulfide Oxidation; Sulfur Oxidation; Chemoautotrophic Energy Metabolism; Sulfur Compound Metabolism; Inorganic Nutrient Metabolism; Generation of Precursor Metabolite and Energy; Degradation/Utilization/Assimilation

Contained in: superpathway of sulfide oxidation (Acidithiobacillus ferrooxidans)